lupeol biosynthesis

Organism: Arabidopsis thaliana
Source: AraCyc PMN 17

Identifier: PWY-112
Pathway class: Triterpenoid Biosynthesis
References: PMID 10930257, 9883589, 11378285, 14719056

Summary:
Supporting evidence for this pathway in Arabidopsis thaliana col: Enzyme(s) that catalyzes one or more of the key reactions in this pathway were predicted in Arabidopsis thaliana col. Summary from MetaCyc: General Background Thousands of nonsteroidal triterpenes have been identified and, in spite of their elusive functions, the ubiquity of these compounds among higher plants implies that they are essential. Lupeol is a pentacyclic triterpene present in plants but not fungi and animals. Lupeol displays anti-inflammatory properties when administered to rats, yet, unlike other non-steroidal anti-inflammatory drugs, had no antinociceptive, anti-pyretic and ulcerogenic actions [PMID 11378285]. Lupeol was also reported to be involved in apoptosis [PMID 14719056]. Key Notes on the Enzymes: Lupeol is synthesized by oxidosqualene cyclases from oxidosqualene. These enzymes catalyze the cyclization, rearrangement and deprotonation of oxidosqualene to simultaneously form a variety of triterpene compounds in varying amounts. The first lupeol synthase identified from Arabidopsis thaliana was thus shown to catalyze the formation of -not only- lupeol but lupan-3β,20-diol, β-amyrin, germanicol, taraxasterol and Ψ-taraxasterol [PMID 10930257].

Steps:
1. (3S)-2,3-epoxy-2,3-dihydrosqualene => lupeol (EC 5.4.99.41)
   enzyme: lupeol synthase, encoded by LUP1 (AT1G78970); evidence: PMID 10930257. Note: In Arabidopsis thaliana, the gene LUP1 was heterogously expressed in a Saccharomyces cerevisiae yeast mutant unable to cyclize oxidosqualene and therefore lacking background activity [PMID 9883589, 10930257]. This enzyme was shown to allow the formation of a variety of triterpene compounds including lupeol (39%), lupan-3β,20-diol (39%), β-amyrin (8%), germanicol (7%), taraxasterol (4%) and Ψ-taraxasterol (3%) [PMID 10930257].
   enzyme: lupeol synthase, encoded by AT1G78500; evidence: PMID 17263431, 11247608
   enzyme: lupeol synthase, encoded by AT1G78480, AT5G36150, AT1G66960
   enzyme: Amyrin synthase LUP2, encoded by LUP2 (AT1G78960); evidence: PMID 11247608, 9883589. Note: The cDNA encoding the protein (AtLUP2) that catalyzes the formation of pentacyclic triterpenoids such as α- and β-amyrin and lupeol has been isolated from Arabidopsis thaliana. The protein was recombinant expressed in yeast and its molecular function classified as a β-amyrin synthase. The recombinant protein formed 85% α- and β-amyrin with β-amyrin being the predominant product and 15% lupeol [PMID 11247608]. It has been concluded that AtLUP2 is more involved in the formation of β-amyrin than in other triterpenoids such as lupeol which biosynthesis (lupeol biosynthesis) is catalyzed by AtLUP1 [PMID 9883589].

Genes (6): LUP1, AT1G78500, AT1G78480, LUP2, PEN3, LUP5
